A KEGG ortholog group

## Pathways
- Virion - Lassa virus and SFTS virus (map03273)
- Cadherin signaling (map04519)

## Functional classification
- KEGG Orthology (KO) > Brite Hierarchies > Protein families: metabolism > Protein phosphatases and associated proteins
- KEGG Orthology (KO) > Brite Hierarchies > Protein families: signaling and cellular processes > Cell adhesion molecules
- Protein phosphatases and associated proteins > Protein serine/threonine phosphatases > Phosphoprotein phosphatases (PPPs) > Protein phosphatase-1 > PP1-interacting proteins (PIPs)
- Cell adhesion molecules > Cadherins > Protocadherins

Name of this ortholog: protocadherin delta 1
KEGG ortholog K16498
Symbol: PCDHD1

## Genes in model organisms
- Homo sapiens (human): PCDH11X, PCDH1, PCDH7, PCDH9, PCDH20, PCDH11Y
- Mus musculus (house mouse): Pcdh9, Pcdh20, Pcdh11x, Pcdh7, Pcdh1
- Rattus norvegicus (rat): Pcdh20, Pcdh9, Pcdh1, Pcdh11x, Pcdh7
- Danio rerio (zebrafish): pcdh9, pcdh1a, pcdh20, pcdh11, pcdh7b, pcdh7a, pcdh20l, pcdh1b

## References
- Sano K et al. Protocadherins: a large family of cadherin-related molecules in central nervous system. EMBO J 12:2249-56 (1993) PMID:8508762
- Kim SY et al. Non-clustered protocadherin. Cell Adh Migr 5:97-105 (2011) doi:10.4161/cam.5.2.14374
